Candidate Homo sapiens genes, from OCR of the figure and alias matching: FAS, FADD, EGFR

Caption: Top Left: Binding of CD95(Fas/APO-1)L to CD95(Fas/APO-1) initiates the formation of DISC involving pro-caspase-8 and FADD resulting in the activation of pro-caspase-8. Subsequent activation of other caspases promotes apoptosis. HHV-encoded vFLIP interferes with the activation of pro-caspase-8 at DISC and inhibits apoptosis. HHV-encoded vGPCR promotes Ras-PI3K-Akt survival pathway and increases the expression of anti-apoptotic Bcl-2. Right: HBV-encoded HBx and HCV-encoded NS3 and NS5A proteins activate Ras-PI3K-Akt survival pathway. HBx and NS5A modulate RTK EGFR-mediated signaling. HBx modulates the transcriptional activity of c-Myc, c-Fos and c-Jun and increases the expression of angiogenic factors, such as VEGF and angiopoietin-1. Bottom: HPV-encoded E6 and E7 proteins inhibit p53-mediated apoptosis. EBV infection increases the secretion of IL-6 and IL-10. Together, oncogenic virus infection disrupts the apoptotic machinery of infected cells and also promotes angiogenesis, resulting in the malignant transformation of the infected cell.
Paper: Signaling Molecules in Post-Transplantation Cancer. Murugabaskar Balan, et al. Clin Lab Med. ;39(1):171-183. PMC6368395, F4
Pathway figure: Oncogenic viral infections in post-transplantation malignancies
